Ankra2 (MGI:MGI:1915808)
Organism: Mus musculus
Type: Gene Ontology causal activity model

Annotated activities:
- Ankra2 has histone deacetylase binding [PMID 16236793]
- Ankra2 has protein binding [PMID 16236793]
Other statements:
- Ankra2 (located in cytoplasm) [PMID 11095640]
- Ankra2 (located in membrane) [PMID 11095640]
- Ankra2 (located in nucleus) [PMID 16236793]